Kinetic measurements of one enzymatic reaction
Homo sapiens: leukocyte elastase (EC 3.4.21.37), ELANE (P08246).
  forward direction; tissue polymorphonuclear leukocyte; rate law Michaelis-Menten; pH 7, 25 °C; concentration(unknown compound) 7e-09 M, concentration(Methoxysuccinyl-Ala-Ala-Pro-Val-4-nitroanilide) 2e-05 to 0.0005 M, kcat/Km(Methoxysuccinyl-Ala-Ala-Pro-Val-4-nitroanilide) 1.548e+05 ± 9800 M^-1 s^-1, Km(Methoxysuccinyl-Ala-Ala-Pro-Val-4-nitroanilide) 9.5e-05 ± 4e-06 M, kcat 14.7 ± 0.7 s^-1
Homo sapiens: myeloblastin (EC 3.4.21.76), PRTN3 (P24158).
  forward direction; tissue polymorphonuclear leukocyte; rate law Michaelis-Menten; pH 7, 25 °C; concentration(unknown compound) 5e-08 M, Km(Methoxysuccinyl-Ala-Ala-Pro-Val-4-nitroanilide) 0.00043 ± 3.5e-05 M, kcat 0.85 ± 0.06 s^-1, concentration(Methoxysuccinyl-Ala-Ala-Pro-Val-4-nitroanilide) 8e-05 to 0.003 M, kcat/Km(Methoxysuccinyl-Ala-Ala-Pro-Val-4-nitroanilide) 2000 ± 200 M^-1 s^-1

Reaction: H2O + Methoxysuccinyl-Ala-Ala-Pro-Val-4-nitroanilide <-> 4-Nitroaniline + Methoxysuccinyl-Ala-Ala-Pro-Val (SABIO-RK)